PMS2P3 (Homo sapiens): relations recorded in Comparative Toxicogenomics Database
Pathway Commons computed the links between genes from records about chemicals. Many just mean that two genes share a chemical or a treatment in the cited papers.

PMS2P3 is affected by (-)-epigallocatechin 3-gallate [PMID 22079256]; Arsenic [PMID 25304211]; CGP 52608 [PMID 28238834]; bisphenol A [PMID 31601247]; cobalt dichloride [PMID 19376846]; copper(II) sulfate [PMID 19549813]; doxorubicin [PMID 29803840]; hydrogen peroxide [PMID 18951874]; potassium chromate [PMID 22079256]; sunitinib [PMID 31533062]; tert-butyl hydroperoxide [PMID 15336504]; tunicamycin [PMID 22378314].
PMS2P3 is in a complex with RORA.